Regulon: CodY regulon
Species: Streptococcus suis 05ZYH33
Database: RegPrecise 3
Biological process: Amino acid metabolism
Effector: Guanosine triphosphate; Branched-chain amino acids
Regulator family: CodY
Regulator locus tag: SSU05_0350
Regulog: CodY - Streptococcaceae
Regulator type: Transcription factor
Regulation mode: repressor (activator)
Size: 32 genes in 14 operons
Method: comparative genomics reconstruction; positions are relative to the first gene's start codon

Regulated operons:
Operon rpoB-rpoC
  Site: AAGATTCTAAAAATT at -276 (score 4.6)
  rpoB (SSU05_0121): DNA-directed RNA polymerase beta subunit (EC 2.7.7.6)
  rpoC (SSU05_0122): DNA-directed RNA polymerase beta' subunit (EC 2.7.7.6)
Operon gdhA
  Site: AATTGTCAGACAATT at -45 (score 5.1)
  gdhA (SSU05_0252): NADP-specific glutamate dehydrogenase (EC 1.4.1.4)
Operon codY-pncA
  Site: AATATTCTGATAATT at -74 (score 5.3)
  codY (SSU05_0350): Nutrient limitation global transcriptional regulator CodY, CodY family
  pncA (SSU05_0351): Nicotinamidase (EC 3.5.1.19)
Operon serC-yesJ-serA
  Site: AATTGTCTGAATATT at -54 (score 5.2)
  serC (SSU05_0665): Phosphoserine aminotransferase (EC 2.6.1.52)
  yesJ (SSU05_0666): Acetyltransferase (EC 2.3.1.-), GNAT family
  serA (SSU05_0667): D-3-phosphoglycerate dehydrogenase (EC 1.1.1.95)
Operon adhB1
  Site: ATTTTTTTGAAAATT at -173 (score 5.1)
  adhB1 (SSU05_0279): Alcohol dehydrogenase (EC 1.1.1.1)
Operon thrC
  Site: AATTTTCTGTCAATT at -56 (score 4.8)
  thrC (SSU05_0281): Threonine synthase (EC 4.2.3.1)
Operon ilvB-ilvN-ilvC-ilvA
  Site: AATTTTCAGAAAATT at -296 (score 5.8)
  ilvB (SSU05_1888): Acetolactate synthase large subunit (EC 2.2.1.6)
  ilvN (SSU05_1887): Acetolactate synthase small subunit (EC 2.2.1.6)
  ilvC (SSU05_1886): Ketol-acid reductoisomerase (EC 1.1.1.86)
  ilvA (SSU05_1885): Threonine dehydratase (EC 4.3.1.19)
Operon hom-thrB
  Site: AATAGTCAGAATATT at -52 (score 5)
  hom (SSU05_0801): Homoserine dehydrogenase (EC 1.1.1.3)
  thrB (SSU05_0803): Homoserine kinase (EC 2.7.1.39)
Operon scpC-scpC
  Site: AATTTTCAGAATATA at -146 (score 5.1)
  scpC (SSU05_0811): Serine endopeptidase ScpC (EC 3.4.21.-)
  scpC (SSU05_0812): Serine endopeptidase ScpC (EC 3.4.21.-)
Operon thrA
  Site: GTTTTTCTGAAATTT at -123 (score 4.6)
  thrA (SSU05_1811): Aspartokinase (EC 2.7.2.4)
Operon livH-livM-livG-livG-livF
  Sites: AATTTTCTGTAATTT at -117 (score 4.9); TATTTTCAGAAAATT at -73 (score 5.3)
  livH (SSU05_1547): Branched-chain amino acids ABC transporter, permease protein 1 (TC 3.A.1.4.1)
  livM (SSU05_1546): Branched-chain amino acids ABC transporter, permease protein 2 (TC 3.A.1.4.1)
  livG (SSU05_1545): Branched-chain amino acids ABC transporter, ATP-binding protein 1 (TC 3.A.1.4.1)
  livG (SSU05_1544): Branched-chain amino acids ABC transporter, ATP-binding protein 1 (TC 3.A.1.4.1)
  livF (SSU05_1543): Branched-chain amino acids ABC transporter, ATP-binding protein 2 (TC 3.A.1.4.1)
Operon livK
  Site: AATTTTCAGATAATT at -64 (score 5.6)
  livK (SSU05_1548): Branched-chain amino acids ABC transporter, substrate-binding protein (TC 3.A.1.4.1)
Operon asnA
  Site: AATTATCAGAATATT at -124 (score 5.3)
  asnA (SSU05_0467): Aspartate--ammonia ligase (EC 6.3.1.1)
Operon aroA-aroA-aroA-aroK-pheA-pheA
  Site: AAAAATCAGAAAATA at -63 (score 4.6)
  aroA (SSU05_0596): 5-Enolpyruvylshikimate-3-phosphate synthase (EC 2.5.1.19)
  aroA (SSU05_0597): 5-Enolpyruvylshikimate-3-phosphate synthase (EC 2.5.1.19)
  aroA (SSU05_0598): 5-Enolpyruvylshikimate-3-phosphate synthase (EC 2.5.1.19)
  aroK (SSU05_0599): Shikimate kinase I (EC 2.7.1.71)
  pheA (SSU05_0600): Prephenate dehydratase (EC 4.2.1.51)
  pheA (SSU05_0601): Prephenate dehydratase (EC 4.2.1.51)
